1,3-alpha-oligoglucan phosphorylase
EC 2.4.1.334
Class: Transferases > Glycosyltransferases > Hexosyltransferases
Systematic name: 1,3-alpha-D-glucan:phosphate beta-D-glucosyltransferase

Reaction:
* [(1->3)-alpha-D-glucosyl]n + phosphate = [(1->3)-alpha-D-glucosyl]n-1 + beta-D-glucose 1-phosphate

Reactions in KEGG:
* 1,3-alpha-D-Glucan(n) + (n-2) Orthophosphate <=> Nigerose + (n-2) beta-D-Glucose 1-phosphate (R11140)

Substrates:
* [(1->3)-alpha-D-glucosyl]n; phosphate

Products:
* [(1->3)-alpha-D-glucosyl]n-1; beta-D-glucose 1-phosphate

Comment:
* The enzyme, isolated from the bacterium Clostridium phytofermentans, catalyses a reversible reaction. Substrates for the phosphorolytic reaction are alpha-1,3-linked oligoglucans with a polymerisation degree of 3 or more. Nigerose (i.e. 3-O-alpha-D-glucopyranosyl-D-glucopyranose) is not phosphorylyzed but can serve as substrate in the reverse direction (cf. EC 2.4.1.279, nigerose phosphorylase).

History:
* EC 2.4.1.334 created 2014

References:
* Nihira T et al. Characterization of two phosphorylases for alpha-1,3-oligoglucans from Clostridium phytofermentans. J Appl Glycosci 61:59-66 (2014)
